lhfpl5a (ZFIN:ZDB-GENE-110131-8)
GO-CAM causal activity model. Organism: Danio rerio.

Annotated activities:
- lhfpl5a acts causally upstream of or within detection of mechanical stimulus involved in sensory perception [mutant phenotype: PMID 9491988]
- lhfpl5a acts causally upstream of or within inner ear receptor cell stereocilium organization [mutant phenotype: PMID 32009898]
- lhfpl5a acts causally upstream of or within protein localization to cilium [mutant phenotype: PMID 28219986]